A drug

Properties:
* Formula: C44H67N5O4. C6H8O7
* Exact mass: 921.5463
* Mol weight: 922.16

Efficacy:
* Antifungal, Cell wall biosynthesis inhibitor

Diseases:
* Vulvovaginal candidiasis

Targets:
* beta-1,3-glucan synthase

Pathways of the targets:
* Starch and sucrose metabolism (ko00500)

The drug described above: Ibrexafungerp citrate (USAN)
KEGG drug D11545
Also called: Brexafemme (TN)

Classification:
* Anatomical Therapeutic Chemical (ATC) classification > J ANTIINFECTIVES FOR SYSTEMIC USE > J02 ANTIMYCOTICS FOR SYSTEMIC USE > J02A ANTIMYCOTICS FOR SYSTEMIC USE > J02AX Other antimycotics for systemic use > J02AX07 Ibrexafungerp
* USP drug classification > Antifungals > Ibrexafungerp
* New drug approvals in the USA [br08319.html] > New molecular entities and new therapeutic biological products
* New drug approvals in the USA, Europe and Japan [br08328.html] > Approval dates by FDA, EMA and PMDA

Comment:
* Treatment of invasive fungal infections due to Candida spp. or Aspergillus spp.
* ATC code: J02AX07
* Chemical structure group: DG03047

Cross-references:
* CAS: 1965291-08-0
* PubChem: 384585521
